A drug

[Properties]
- Formula: C26H24F3N7O3S
- Exact mass: 571.1613
- Mol weight: 571.58

[Efficacy]
- Antineoplastic, Glutaminase inhibitor

[Targets]
- GLS

[Pathways of the targets]
- Central carbon metabolism in cancer (hsa05230)

The drug described above: Telaglenastat (USAN/INN)
KEGG drug D11738

[Classification]
- Target-based classification of drugs > Enzymes > Hydrolases (EC3) > Glutaminase > GLS

[Comment]
- Chemical structure group: DG03094

[Cross-references]
- CAS: 1439399-58-2
- PubChem: 405226604
- ChEBI: 231605
- PDB-CCD: 63J[PDBj]
